# AP3D1
Type: protein
Organism: Homo sapiens
Identifier: O14617
Protein name: AP-3 complex subunit delta-1

Targets:
- AP3D1 is a component of AP-3 complex (complex). PMID 21097499
- AP3D1 is a component of Neuronal AP-3 (complex). PMID 19497727